WNT2: pathway-derived functional interactions
Reactome functional interaction network. Organism: Homo sapiens.

- WNT2 acts on [catalysis] CTNNB1, DVL1, DVL2, DVL3.
- WNT2 is functionally linked, without direction, to [same complex, shared input] FZD1, FZD10, FZD2, FZD3, FZD4, FZD5, FZD6, FZD7, FZD8, FZD9, LRP5, LRP6.
- WNT2 is inhibited by (-) [inhibition] CER1, SFRP4.